EC 1.4.2.B1: D-alanine dehydrogenase (cytochrome) (BRENDA)
Reaction: D-alanine + H2O + 2 ferricytochrome = pyruvate + NH3 + 2 ferrocytochrome + 2 H+
Class: Oxidoreductases > Acting on the CH-NH2 group of donors > With a cytochrome as acceptor

Protein:
- Pseudomonas aeruginosa [Pioli 1976]

Substrates and products:
- D-alanine + H2O + 2 ferricytochrome -> pyruvate + NH3 + 2 ferrocytochrome + 2 H+; Pseudomonas aeruginosa [Pioli 1976]

Localisation:
- membrane (bound to); Pseudomonas aeruginosa [Pioli 1976]

References:
[Pioli 1976] Pioli, D.; Venables, W.A.; Franklin, F.C. D-Alanine dehydrogenase. Its role in the utilisation of alanine isomers as growth substrates by Pseudomonas aeruginosa PA01 (1976), Arch. Microbiol., 110, 287-293 .